Alterations in selected pathways in head and neck squamous cell cancers
Unraveling the molecular genetics of head and neck cancer through genome-wide approaches. Nadeem Riaz, et al. Genes Dis. 2014 Sep;1(1):75-86. PMC4310010, F1

Alterations in selected pathways in head and neck squamous cell cancers. Green: Frequency of mutations. Red: frequency of amplification. Blue: Frequency of deletion. (A) Mitogenic Pathway Alterations. (B) Cell Cycle Alterations. (C) NOTCH Signaling. (D) Oxidative Stress Response. See text for more details of alterations in each pathway (For interpretation of the references to color in this figure legend, the reader is referred to the web version of this article.).

Possible Homo sapiens genes, matched automatically to the figure's text: EGFR, CDKN2A, PIK3CA, HRAS, CCND1, RB1, PTEN, FBXW7, CUL3, KEAP1, NFE2L2, TP63
